A compound

Properties:
- Formula: C17H16FN5
- Exact mass: 309.1390
- Mol weight: 309.34

Pathways:
- 1,2-Diphenyl substitution family (map07112)

The compound described above: SB 218655
KEGG compound C14316

Cross-references:
- CAS: 165806-51-9
- PubChem: 17395316
- ChEBI: 45452
- PDB-CCD: SB5[PDBj]
- J-GLOBAL: J2.788.255B
